MNXR182848: UTPReduct

Reaction: UTP + H(+) + Red-Thioredoxin = dUTP + Ox-Thioredoxin + H2O
Mass and charge balanced.
Compounds:
- UTP (MNXM1101474; chebi:46398), C9H11N2O15P3, charge -4, SMILES O=C1C=CN([C@@H]2O[C@H](COP(=O)([O-])OP(=O)([O-])OP(=O)([O-])[O-])[C@@H](O)[C@H]2O)C(=O)N1
- H(+) (MNXM1; mnx:PROTON), H, charge 1, SMILES [H+]
- Red-Thioredoxin (MNXM741336; seedM:cpd28060), C10H14N4O4S2*4, charge 0, SMILES [*][NH2+]C(C[S-])C(=O)NC([*])C(=O)NC([*])C(=O)NC(CS)C([*])=O
- dUTP (MNXM452; chebi:61555), C9H11N2O14P3, charge -4, SMILES O=C1C=CN([C@H]2C[C@H](O)[C@@H](COP(=O)([O-])OP(=O)([O-])OP(=O)([O-])[O-])O2)C(=O)N1
- Ox-Thioredoxin (MNXM729080; seedM:cpd27735), C10H13N4O4S2*4, charge 1, SMILES [*][NH2+]C1CSSCC(C([*])=O)NC(=O)C([*])NC(=O)C([*])NC1=O
- H2O (WATER; mnx:WATER), H2O, charge 0, SMILES [H]O[H]

The same reaction in each source database:
- ModelSEED rxn39248 (UTPReduct; Ribonucleotide reductase (UTP)): H2O + dUTP + Ox-Thioredoxin = UTP + Red-Thioredoxin
